Relations of Homo sapiens SDHDP2 in Comparative Toxicogenomics Database, through Pathway Commons

SDHDP2 is affected by Zinc deficiency [PMID 22171008]; butan-1-ol [PMID 29432896].